Organism: Cereibacter sphaeroides (Rhodobacter sphaeroides)

Sub-pathway: L-glutamate from 2-oxoglutarate and L-glutamine (NADP(+) route)
Step 1 of 1: Putative glutamate synthase [NADPH] small chain, gene gltD, UniProt O08340, EC 1.4.1.13
  2 L-glutamate + NADP(+) = L-glutamine + 2-oxoglutarate + NADPH + H(+) [RHEA:15501]
  Cofactors: [4Fe-4S] cluster

Pathway: L-glutamate biosynthesis via GLT pathway (amino-acid biosynthesis) in Cereibacter sphaeroides (Rhodobacter sphaeroides).
